SLC35G1 (Homo sapiens): relations recorded in Comparative Toxicogenomics Database
Gene-to-gene relations here were derived automatically, often by joining two papers through a shared chemical. They need not mean that one gene acts on the other.

SLC35G1 has its expression controlled by NOG [PMID 27188386].
SLC35G1 is affected by (-)-demecolcine [PMID 23649840]; (-)-epigallocatechin 3-gallate [PMID 22079256]; 17beta-estradiol [PMID 31614463, 32145629]; Arsenic Trioxide [PMID 26705709]; CGP 52608 [PMID 28238834]; Copper [PMID 20971185]; T-2 toxin [PMID 31299295, 31863870]; all-trans-retinoic acid [PMID 21934132]; bortezomib [PMID 20977926]; copper(II) sulfate [PMID 19549813]; dioxygen [PMID 26516004]; dorsomorphin [PMID 27188386]; ethyl methanesulfonate [PMID 23649840]; formaldehyde [PMID 23649840]; methyl methanesulfonate [PMID 23649840]; methylmercury chloride [PMID 28001369]; nickel atom [PMID 24768652, 25583101]; paracetamol [PMID 29067470]; phenylmercury acetate [PMID 26272509, 27188386]; potassium chromate [PMID 22079256]; sodium arsenite [PMID 28595984]; sunitinib [PMID 31533062]; trichostatin A [PMID 24935251, 26272509, 27188386]; tunicamycin [PMID 29453283]; urethane [PMID 28818685].
SLC35G1 is affected by valproic acid [PMID 23179753, 24383497, 26272509, 27188386].
SLC35G1 is in a complex with RORA.